Reaction catalysed:
- norbelladine + S-adenosyl-L-methionine = 4'-O-methylnorbelladine + S-adenosyl-L-homocysteine + H(+)
Rhea reactions: norbelladine + S-adenosyl-L-methionine = 4'-O-methylnorbelladine + S-adenosyl-L-homocysteine + H(+) (RHEA:51268)
Cofactors recorded on its proteins: Mg(2+) (6)
Pathways recorded on its proteins:
- Alkaloid biosynthesis (6)

Swiss-Prot proteins (6 in 2 organisms):
- Narcissus aff. pseudonarcissus MK-2014 (Daffodil): N4OMT2 (A0A077EW86), N4OMT3 (A0A077EYL8), N4OMT4 (A0A077ES70), N4OMT5 (A0A077ESS0), N4OMT (A0A077EWA5)
- Narcissus pseudonarcissus (Daffodil): N4OMT (A0A2H5AIZ6)

This is EC 2.1.1.336, norbelladine O-methyltransferase.
Class: Transferases (EC 2.-.-.-) > Transferring one-carbon groups (EC 2.1.-.-) > Methyltransferases (EC 2.1.1.-)
Comments:
- The enzyme, characterized from the plants Nerine bowdenii and Narcissus aff pseudonarcissus (daffodil), participates in the biosynthesis of alkaloids produced by plants that belong to the Amaryllidaceae family.
